MNXR116485: RXN-10711

Reaction: methyl (indol-3-yl)acetate (MNXM1093386) + H2O (WATER) = H(+) (MNXM1) + (indol-3-yl)acetate (MNXM383) + methanol (MNXM729799)
Mass and charge balanced.
Compounds:
- methyl (indol-3-yl)acetate (MNXM1093386; chebi:72782), C11H11NO2, charge 0, SMILES COC(=O)CC1=CNC2=C1C=CC=C2
- H2O (WATER; mnx:WATER), H2O, charge 0, SMILES [H]O[H]
- H(+) (MNXM1; mnx:PROTON), H, charge 1, SMILES [H+]
- (indol-3-yl)acetate (MNXM383; chebi:30854), C10H8NO2, charge -1, SMILES O=C([O-])CC1=CNC2=C1C=CC=C2
- methanol (MNXM729799; chebi:17790), CH4O, charge 0, SMILES [H]OC([H])([H])[H]
EC numbers: 3.1.1.1 (carboxylesterase)

The same reaction in each source database:
- BiGG INDMT (RXN-10711): H2O H2O + Methyl indole-3-acetate = H+ + Methanol + Indole 3 acetate C10H8NO2
- MetaCyc RXN-10711: methyl (indol-3-yl)acetate + H2O => H+ + (indol-3-yl)acetate + methanol
- Rhea 32919: methyl (indol-3-yl)acetate + H2O = (indol-3-yl)acetate + methanol + H(+)
- ModelSEED rxn21076 (RXN-10711.c): H2O + IAA methyl ester = H+ + Methanol + Indoleacetate
- ModelSEED rxn32527 (RXN0A-10711; rxn1454_r): H2O + IAA methyl ester = H+ + Methanol + Indoleacetate
- ModelSEED rxn38305 (RXN-10711.e): H2O + IAA methyl ester = H+ + Methanol + Indoleacetate
- ModelSEED rxn38306 (RXN-10711.v): H2O + IAA methyl ester = H+ + Methanol + Indoleacetate
